MNXR197978: vitexin 2''-O-rhamnoside 7-O-methyltransferase

Reaction: S-adenosyl-L-homocysteine + 7-O-methylvitexin 2''-O-alpha-L-rhamnoside + H(+) = (S)-S-adenosyl-L-methionine + vitexin 2''-O-alpha-L-rhamnoside
Mass and charge balanced.
EC numbers: 2.1.1.153 (vitexin 2''-O-rhamnoside 7-O-methyltransferase)

The same reaction in each source database:
- SABIO-RK 6399: S-Adenosyl-L-methionine + Vitexin 2''-O-beta-L-rhamnoside = S-Adenosyl-L-homocysteine + 7-O-Methylvitexin 2''-O-beta-L-rhamnoside
